Left side:
- 3beta,7alpha-dihydroxyandrost-5-en-17-one [7α-hydroxydehydroepiandrosterone]: CHEBI:81471; formula C19H28O3, charge 0; SMILES C[C@]12CC[C@H](O)CC1=C[C@@H](O)[C@@H]1[C@@H]2CC[C@]2(C)C(=O)CC[C@@H]12
- NADP(+) [NADP(3−)]: CHEBI:58349; formula C21H25N7O17P3, charge -3; SMILES NC(=O)c1ccc[n+]([C@@H]2O[C@H](COP(=O)([O-])OP(=O)([O-])OC[C@H]3O[C@@H](n4cnc5c(N)ncnc54)[C@H](OP(=O)([O-])[O-])[C@@H]3O)[C@@H](O)[C@H]2O)c1
Right side:
- 3beta-hydroxy-5-androstene-7,17-dione [7-ketodehydroepiandrosterone]: CHEBI:183808; formula C19H26O3, charge 0; SMILES C[C@]12CC[C@H](O)CC1=CC(=O)[C@@H]1[C@@H]2CC[C@]2(C)C(=O)CC[C@@H]12
- NADPH [NADPH(4−)]: CHEBI:57783; formula C21H26N7O17P3, charge -4; SMILES NC(=O)C1=CN([C@@H]2O[C@H](COP(=O)([O-])OP(=O)([O-])OC[C@H]3O[C@@H](n4cnc5c(N)ncnc54)[C@H](OP(=O)([O-])[O-])[C@@H]3O)[C@@H](O)[C@H]2O)C=CC1
- H(+) [hydron]: CHEBI:15378; formula H, charge 1; SMILES [H+]
Reaction SMILES (left to right): [H][C@]12CC[C@]3(C)C(=O)CC[C@@]3([H])[C@]1([H])[C@H](O)C=C1C[C@@H](O)CC[C@@]12C.NC(=O)C1=CC=C[N+]([C@@H]2O[C@H](COP(=O)([O-])OP(=O)([O-])OC[C@H]3O[C@@H](N4C=NC5=C4N=CN=C5N)[C@H](OP(=O)([O-])[O-])[C@@H]3O)[C@@H](O)[C@H]2O)=C1>>[H][C@]12CC[C@]3(C)C(=O)CC[C@@]3([H])[C@]1([H])C(=O)C=C1C[C@@H](O)CC[C@@]12C.NC(=O)C1=CN([C@@H]2O[C@H](COP(=O)([O-])OP(=O)([O-])OC[C@H]3O[C@@H](N4C=NC5=C4N=CN=C5N)[C@H](OP(=O)([O-])[O-])[C@@H]3O)[C@@H](O)[C@H]2O)C=CC1.[H+]
Status: approved, chemically balanced.

Enzymes curated in Swiss-Prot (9 proteins, 9 organisms):
- Homo sapiens (Human): HSD11B1, 11-beta-hydroxysteroid dehydrogenase 1 (P28845; physiological direction left-to-right; experimental; PMID:17593962)
- Bos taurus (Bovine): 11-beta-hydroxysteroid dehydrogenase 1 (Q8HZJ8; physiological direction left-to-right; by similarity)
- Cavia porcellus (Guinea pig): HSD11B1, 11-beta-hydroxysteroid dehydrogenase 1 (Q6QLL4; physiological direction left-to-right; by similarity)
- Mesocricetus auratus (Golden hamster): HSD11B1, 11-beta-hydroxysteroid dehydrogenase 1 (Q6R0J2; physiological direction left-to-right; by similarity)
- Mus musculus (Mouse): Hsd11b1, 11-beta-hydroxysteroid dehydrogenase 1 (P50172; physiological direction left-to-right; by similarity)
- Oryctolagus cuniculus (Rabbit): HSD11B1, 11-beta-hydroxysteroid dehydrogenase 1 (Q7M3I4; physiological direction left-to-right; by similarity)
- Ovis aries (Sheep): HSD11B1, 11-beta-hydroxysteroid dehydrogenase 1 (P51975; physiological direction left-to-right; by similarity)
- Rattus norvegicus (Rat): Hsd11b1, 11-beta-hydroxysteroid dehydrogenase 1 (P16232; physiological direction left-to-right; by similarity)
- Saimiri sciureus (Common squirrel monkey): HSD11B1, 11-beta-hydroxysteroid dehydrogenase 1 (Q29608; physiological direction left-to-right; by similarity)

Literature: PMID:17593962

These participants make up RHEA:69440: 3beta,7alpha-dihydroxyandrost-5-en-17-one + NADP(+) = 3beta-hydroxy-5-androstene-7,17-dione + NADPH + H(+)
Specific form of: 7alpha-hydroxy steroid + NADP(+) = a 7-oxosteroid + NADPH + H(+) (RHEA:82271)
